Organism: Homo sapiens
Source: DisGeNet, disease

Members (12):
1. CACNA1F, GNAT1, GNB3, GPR179, GRM6, LRIT3, NYX, PDE6B, RHO, SAG, SLC24A1, TRPM1

Category: X-Linked Csnb